# Ecsit complex (ECSIT, GAPDH, MT-CO2, NDUFAF1, TRAF6)

Organism: Homo sapiens
Source: CORUM
Cell line: HeLa mitochondria; HEK293 mitochondria
Purification: far western blotting; confocal microscopy
Reference: PMID 17344420

Ecsit is a cytosolic adaptor protein essential for inflammatory response and embryonic development via the Toll-like and BMP (bone morphogenetic protein) signal transduction pathways, respectively. Here, a mitochondrial function for Ecsit (an evolutionary conserved signaling intermediate in Toll pathways) in the assembly of mitochondrial complex I (NADH:ubiquinone oxidoreductase) has also been demonstrated. Ecsit isoform 1 copurifies with tandem affinity-purified NDUFAF1.

Subunits (5):
- ECSIT (ECSIT signaling integrator): Evolutionarily conserved signaling intermediate in Toll pathway, mitochondrial
- MT-CO2 (mitochondrially encoded cytochrome c oxidase II): Cytochrome c oxidase subunit 2
- GAPDH (glyceraldehyde-3-phosphate dehydrogenase): Glyceraldehyde-3-phosphate dehydrogenase
- TRAF6 (TNF receptor associated factor 6): TNF receptor-associated factor 6
- NDUFAF1 (NADH:ubiquinone oxidoreductase complex assembly factor 1): Complex I intermediate-associated protein 30, mitochondrial

Functions: mitochondrion; Ecsit-NDUFAF1 complex; protein-containing complex assembly
